A compound

Properties
  Formula: CO
  Exact mass: 27.9949
  Mol weight: 28.01

Reactions
  Heme + 3 [Reduced NADPH---hemoprotein reductase] + 3 Oxygen <=> Biliverdin + CO + Fe2+ + 3 [Oxidized NADPH---hemoprotein reductase] + 3 H2O (R00311, EC 1.14.14.18)
  Quercetin + Oxygen <=> 2-Protocatechoylphloroglucinolcarboxylate + CO (R02156, EC 1.13.11.24)
  Aminoimidazole ribotide + S-Adenosyl-L-methionine <=> 4-Amino-2-methyl-5-(phosphooxymethyl)pyrimidine + 5'-Deoxyadenosine + L-Methionine + Formate + CO (R03472, EC 4.1.99.17)
  Quinoline-3,4-diol + Oxygen <=> Formylanthranilate + CO (R04915, EC 1.13.11.47)
  2-Methylquinoline-3,4-diol + Oxygen <=> N-Acetylanthranilate + CO (R05155, EC 1.13.11.48)
  3-Hydroxy-1H-quinolin-4-one + Oxygen <=> Formylanthranilate + CO (R05719, EC 1.13.11.47)
  3-Hydroxy-2-methyl-1H-quinolin-4-one + Oxygen <=> N-Acetylanthranilate + CO (R05720, EC 1.13.11.48)
  CO + H2O + 2 Oxidized ferredoxin <=> CO2 + 2 Reduced ferredoxin + 2 H+ (R07157, EC 1.2.7.4)
  1,2-Dihydroxy-5-(methylthio)pent-1-en-3-one + Oxygen <=> 3-(Methylthio)propanoate + Formate + CO (R07363, EC 1.13.11.53)
  Acetyl-CoA + Co(I) corrinoid protein + H+ <=> CO + Methyl-Co(III) corrinoid protein + CoA (R08433, EC 2.3.1.169)
  Acetyl-CoA + 5,6,7,8-Tetrahydromethanopterin <=> CoA + 5-Methyl-5,6,7,8-tetrahydromethanopterin + CO (R09096)
  TCE epoxide <=> CO (R09142)
  Long-chain aldehyde <=> Alkane + CO (R09466, EC 4.1.99.5)
  Acetyl-CoA + Tetrahydrosarcinapterin <=> CoA + 5-Methyl-H4SPT + CO (R10219)
  Tetrahydrofolate + Acetyl-CoA <=> 5-Methyltetrahydrofolate + CoA + CO (R10243, EC 2.1.1.258, 2.3.1.169)
  CO + Quinone + H2O <=> CO2 + Hydroquinone (R11168, EC 1.2.5.3)
  Heme + 6 Reduced ferredoxin + 3 Oxygen + 6 H+ <=> Biliverdin + Fe2+ + CO + 6 Oxidized ferredoxin + 3 H2O (R11579, EC 1.14.15.20)
  Heme + 3 Reduced acceptor + 3 Oxygen <=> Biliverdin-IX-delta + CO + Fe2+ + 3 Acceptor + 3 H2O (R11816, EC 1.14.99.58)
  Heme + 3 Reduced acceptor + 3 Oxygen <=> Biliverdin-IX-beta + CO + Fe2+ + 3 Acceptor + 3 H2O (R11817, EC 1.14.99.58)

Pathways
  Chloroalkane and chloroalkene degradation (map00625)
  Methane metabolism (map00680)
  Carbon fixation pathways in prokaryotes (map00720)
  Metabolic pathways (map01100)
  Microbial metabolism in diverse environments (map01120)
  Carbon metabolism (map01200)
  Two-component system (map02020)

Modules
  Reductive acetyl-CoA pathway (Wood-Ljungdahl pathway) (M00377)
  Acetyl-CoA pathway, CO2 => acetyl-CoA (M00422)

Name of this compound: CO
KEGG compound C00237
Also called: Carbon monoxide

Comment
  Same as: D09706

Cross-references
  CAS: 630-08-0
  PubChem: 3536
  PDB-CCD: CMO[PDBj]
  NIKKAJI: J369.708H
